# Spro_3719 regulon

Organism: Citrobacter koseri ATCC BAA-895
Source: RegPrecise 3
Regulator type: Transcription factor
Size: 1 genes in 1 operons
Method: comparative genomics reconstruction; positions are relative to the first gene's start codon

Regulated operons:
Operon PF02627
  Site: TTATGGTCTGCT-(12)-ATATGGCTCTCT-(2)-AGCAGTCCATTA at -86 (score 14.2)
  PF02627 (CKO_04021): Carboxymuconolactone decarboxylase

Regulator family: GntR/MocR
Regulator locus tag: CKO_04020
Regulog: Spro_3719 - Enterobacteriales
